Reaction: H2O + NADP+ + p-Nitrobenzaldehyde <-> H+ + NADPH + p-Nitrobenzoate (SABIO-RK)
MetaNetX Reaction: MNXR130279

Escherichia coli: aminobutyraldehyde dehydrogenase (EC 1.2.1.19), patD (P77674). Source: Crystal structure and kinetics identify Escherichia coli YdcW gene product as a medium-chain aldehyde dehydrogenase (PMID 15381418).
  p-Nitrobenzaldehyde + H2O + NADP+ => p-Nitrobenzoate + NADPH + H+; recombinant; pH 7.7, 22 °C; Vmax 0.1017 ± 0.02333 s^-1, concentration(p-Nitrobenzaldehyde) 0.009 M, concentration(unknown compound) 5e-07 to 1e-06 M, Km(NADP+) 0.001 ± 0.00036 M, concentration(NADP+) 0 to 0.001 M